Reaction: UDP + Pseudomonas aeruginosa LPS core precursor 6+KDO2-lipidA = Pseudomonas aeruginosa LPS core precursor 5+KDO2-lipidA + UDP-alpha-D-glucose
Not balanced or not checked.
Compounds:
- UDP (MNXM1102128; chebi:58223), C9H11N2O12P2, charge -3, SMILES O=C1C=CN([C@@H]2O[C@H](COP(=O)([O-])OP(=O)([O-])[O-])[C@@H](O)[C@H]2O)C(=O)N1
- Pseudomonas aeruginosa LPS core precursor 6+KDO2-lipidA (MNXM12802; seedM:cpd17063)
- Pseudomonas aeruginosa LPS core precursor 5+KDO2-lipidA (MNXM12801; seedM:cpd17062)
- UDP-alpha-D-glucose (MNXM1364019; chebi:58885), C15H22N2O17P2, charge -2, SMILES O=C1C=CN([C@@H]2O[C@H](COP(=O)([O-])OP(=O)([O-])O[C@H]3O[C@H](CO)[C@@H](O)[C@H](O)[C@H]3O)[C@@H](O)[C@H]2O)C(=O)N1

The same reaction in each source database:
- ModelSEED: UDP-glucose + H+ + Pseudomonas aeruginosa LPS core precursor 5+KDO2-lipidA = UDP + Pseudomonas aeruginosa LPS core precursor 6+KDO2-lipidA

Names: b-D-glucosyltransferase; PA_CORE6s

Source identifiers: ModelSEED rxn13869
MetaNetX MNXR144896
